Piezo1
Class: ion channel
Family: Piezo channels
Genes: human PIEZO1; mouse Piezo1; rat Piezo1

Ligands:
Approved drug: propofol (inhibitor, inhibition; human; @ 50 μM; PMID 40485107)
Jedi1 (activator, activation, selective; pEC50 3.8; mouse; PMID 29610524)
Jedi2 (activator, activation, selective; pEC50 3.8; mouse; PMID 29610524)
Yaddle1 (activator, activation, selective; pEC50 6.4; human; PMID 38716967)
Yoda1 (activator, activation; pEC50 4.8; mouse; PMID 26001275)
Yoda1 (activator, activation, selective; pEC50 4.6; human; PMID 26001275)
Yoda2 (activator, activation, selective; pEC50 6.8; human; PMID 36457143)
Yoda2b (activator, activation, selective; pEC50 6.9; mouse)
Dooku1 (inhibitor, inhibition; pIC50 5.9; human; PMID 29498036)
Dooku1 (inhibitor, inhibition; pIC50 5.8; human; PMID 29498036)
Gd3+ (inhibitor, inhibition; human; @ 30 μM; PMID 20813920)
GsMTx-4 (inhibitor, inhibition; pIC50 5.4; human; PMID 21696149)
benzbromarone (inhibitor, inhibition; pIC50 5.4; human; PMID 38033286)
escin (inhibitor, inhibition; pIC50 5.8; human; PMID 37541373)
ruthenium red (inhibitor, inhibition; human; @ 30 μM; PMID 20813920)
salvianolic acid B (inhibitor, inhibition; pIC50 5.9; human; PMID 35194776)